GFRA3 (Homo sapiens): relations recorded in Comparative Toxicogenomics Database
Gene-to-gene relations here were derived automatically, often by joining two papers through a shared chemical. They need not mean that one gene acts on the other.

GFRA3 has its expression controlled by NOG [PMID 27188386].
GFRA3 is affected by 2-methylcholine [PMID 21179406]; Licochalcone B [PMID 33647349]; acetylsalicylic acid [PMID 15928584]; aflatoxin B1 [PMID 30157460]; amphotericin B [PMID 28534445]; aristolochic acid A [PMID 33212167]; benzo[a]pyrene [PMID 27901495]; bisphenol A [PMID 31715268, 35192832]; dorsomorphin [PMID 27188386]; entinostat [PMID 27188386]; hydralazine [PMID 17183730]; nickel atom [PMID 24768652, 25583101]; trichostatin A [PMID 24935251, 26272509, 27188386]; valproic acid [PMID 17183730, 26272509, 27188386, 29154799].